Candidate Homo sapiens genes, from OCR of the figure and alias matching: G6PD, PGLS, GPI, RPE, TKT, RPIA, GAPDH

Caption: Proposed metabolic role of RubisCO, with genes identified in the PER-1 (blue line) and WS6-1 genomes (purple line). Black lines indicate genes not identified in either organism. Thick blue arrows represent genes identified by metatranscriptomics (). Yellow lines denoted the proposed PRPP pathway indicated in the text. Abbreviations not indicated in the text: G6PD, glucose-6-phosphate dehydrogenase; PGLS, 6-phosphogluconolactonase; hxlB, 6-phospho-3-hexuloisomerase; hxlA, 3-hexulose-6-phosphate synthase Pgm, phosphoglucomutase; GPI, glucose-6-phosphate isomerase; FBP, fructose-1,6-bisphosphatase; Aldo, fructose-bisphosphate aldolase; GAPDH, glyceraldehyde 3-phosphate dehydrogenase, Pgk, phosphoglycerate kinase; TIM, triosephosphate isomerase; GpmI, 1,3-bisphosphoglycerate-independent phosphoglycerate mutase; Eno, enolase; PK, pyruvate kinase; PFOR, pyruvate/2-oxoacid-ferredoxin oxidoreductase; ACS, Acetyl-CoA synthetase; PTA, phosphotransacetylase; ackA, acetate kinase; RpiA, ribose 5-phosphate isomerase A; RPE, ribulose-phosphate 3-epimerase; Tkt, transkelotase; Tal, transaldolase; APRT, adenine phosphoribosyltransferase; PRPP synthetase, ribose-phosphate pyrophosphokinase; DAK, glycerone kinase; DAS, dihydroxyacetone synthase; AMPase, AMP phosphorylase; isomerase, Ribose 1,5-bisphosphate isomerase; NMP, nucleoside 5′-monophosphate.
Paper: RubisCO of a nucleoside pathway known from Archaea is found in diverse uncultivated phyla in bacteria. Kelly C Wrighton, et al. ISME J. 2016 Nov;10(11):2702-2714. PMC5113843, F3
Pathway figure: Proposed metabolic role of RubisCO, with genes identified in the PER-1 (blue line) and WS6-1 genomes (purple line)
